PDE6G: pathway-derived functional interactions
Reactome functional interaction network. Organism: Homo sapiens.

PDE6G acts on [activation] CNGA1, CNGB1.
PDE6G is acted on by [activation] GNB5, RGS9, RGS9BP.
PDE6G is functionally linked, without direction, to [same complex, same reaction, shared input] PDE6A, PDE6B.
PDE6G is functionally linked, without direction, to [same complex, shared input] GNAT2.
PDE6G is inhibited by (-) [inhibition, same complex, shared input] GNAT1.